# 4-Chloroaniline
KEGG compound C14450
Also called: 1-Amino-4-chlorobenzene

Properties:
* Formula: C6H6ClN
* Exact mass: 127.0189
* Mol weight: 127.57

Reactions:
* 4-Chloroaniline + Oxygen + 2 H+ <=> 4-Chlorocatechol + Ammonia (R07793, EC 1.14.-.-)
* 2,4-Dichloroaniline + 2 H+ <=> 4-Chloroaniline + Hydrochloric acid (R07794, EC 1.97.1.-)

Pathways:
* Chlorocyclohexane and chlorobenzene degradation (map00361)
* Microbial metabolism in diverse environments (map01120)

Cross-references:
* CAS: 106-47-8
* PubChem: 17395450
* NIKKAJI: J4.034G
